Organism: Homo sapiens
Category: Metabolite Pathway / Drug Metabolism

Reactions and transport:
1. Prednisone + Hydrogen Ion => Prednisolone; catalyst: Cytochrome P450 3A4 (CYP3A4); in Endoplasmic Reticulum Membrane

Linked pathways:
Prednisolone Pathway (SMP0000632)

Proteins:
Cytochrome P450 3A4 (CYP3A4, P08684)

Metabolites:
Hydrogen Ion; Prednisolone; Prednisone

Description:
Prednisone is a medication that is used to suppress the immune system. It works by interrupting cytokine pathways type 1 and type 2. It is administered orally, through tablet, or solution (concentrated or non-concentrated). Prednisone is a glucocorticoid, and as well as being used for immune system suppression, it is used for its anti inflammatory properties. It exerts these properties by binding to glucocorticoid receptors in the cell, which inhibits inflammatory cells. This prevents inflammatory mediators from being expressed.

References:
PMID 19482216, PMID 2199128, PMID 19571590, PMID 11181494, PMID 3460094, PMID 3267210

Pathway: Prednisone Metabolism Pathway (SMP0000631, PW000607)